Curated chemical-gene interactions, Comparative Toxicogenomics Database
Organism: Rattus norvegicus

Effects on cell and tissue processes:
- [the compound co-treated with Glutamic Acid co-treated with malic acid] results in decreased ATP biosynthetic process, in Muscle, Skeletal, Mitochondria (PMID 31629068)
- [[the compound co-treated with Glutamic Acid co-treated with malic acid] results in decreased ATP biosynthetic process] which results in decreased abundance of Adenosine Triphosphate, in Muscle, Skeletal, Mitochondria (PMID 31629068)
- [Myristic Acid co-treated with Glutamic Acid co-treated with malic acid co-treated with the compound] results in increased cellular respiration, in Muscle, Skeletal, Mitochondria (PMID 31629068)

Compound: oligomycin A (MeSH C031004)
